Glyoxylate and dicarboxylate metabolism in Methanosarcina acetivorans C2A
Subsystem of OptFlux repository model iVS941, a genome-scale metabolic model of Methanosarcina acetivorans C2A. It holds 2 reactions and 2 genes.
The model file names no subsystems; reactions are grouped by the subsystem or pathway that their identifiers have in BiGG, VMH, KEGG or MetaCyc, so a group may be only a fragment of its pathway.

reaction | equation | compartment | EC | gene rule | PMID
R00009: hydrogen peroxide hydrogen peroxide oxidoreductase | 2 Hydrogen peroxide <=> O2 + 2 H2O | cytosol | - | katG | -
R02545: meso Tartaric acid NAD oxidoreductase | meso Tartaric acid + NAD+ <=> 2 Hydroxy 3 oxosuccinate + Nicotinamide adenine dinucleotide reduced | cytosol | - | MA_RS22840 | -